Organism: Homo sapiens

Ligands in cell-cell communication lists:
1. HDC (Histidine decarboxylase): listed by CellTalkDB, Cellinker (via LIANA), HPMR (via LIANA), LIANA consensus, LRdb, NicheNet v1, NicheNet v2, OmniPath ligrecextra, Pavlicev 2017, iTALK; stimulation; PMID 32196115, 1768863, 10444208, 35378699
2. IL6 (Interleukin-6): listed by CellPhoneDB (via LIANA), CellTalkDB, LIANA consensus, NicheNet v1; predicted; PMID 32103204
3. Histamine: listed by MEBOCOST, MetaLinksDB; metabolite receptor; metabolite activation; metabolite binding; score 994; PMID 9512916
4. AGT (Angiotensinogen): listed by NicheNet v1; predicted
5. ANXA1 (Annexin A1): listed by NicheNet v1; predicted
6. APP (Amyloid-beta precursor protein): listed by NicheNet v1; predicted
7. AVP (Vasopressin-neurophysin 2-copeptin): listed by NicheNet v1; predicted
8. Acetylcholine: listed by MetaLinksDB; metabolite binding; score 933
9. Amitriptyline: listed by MetaLinksDB; metabolite binding; score 993; metabolite inhibition
10. Amoxapine: listed by MetaLinksDB; metabolite binding; score 926; metabolite inhibition
11. Arecoline: listed by MetaLinksDB; metabolite binding; score 482
12. CCK (Cholecystokinin): listed by NicheNet v1; predicted
13. Calcium: listed by MetaLinksDB; metabolite activation; score 900
14. Chlorpromazine: listed by MetaLinksDB; metabolite binding; score 978; metabolite inhibition
15. Desipramine: listed by MetaLinksDB; metabolite pred_bind; score 984; metabolite binding; metabolite inhibition
16. Doxepin: listed by MetaLinksDB; metabolite binding; score 800; metabolite inhibition
17. EDN1 (Endothelin-1): listed by NicheNet v1; predicted
18. EDN2 (Endothelin-2): listed by NicheNet v1; predicted
19. EDN3 (Endothelin-3): listed by NicheNet v1; predicted
20. F2 (Prothrombin): listed by NicheNet v1; predicted
21. GAST (Gastrin): listed by NicheNet v1; predicted
22. GCG (Pro-glucagon): listed by NicheNet v1; predicted
23. GHRL (Appetite-regulating hormone): listed by NicheNet v1; predicted
24. GNRH1 (Progonadoliberin-1): listed by NicheNet v1; predicted
25. GRP (Gastrin-releasing peptide): listed by NicheNet v1; predicted
26. HCRT (Hypocretin neuropeptide precursor): listed by NicheNet v1; predicted
27. Hist (made or released through HDC): listed by CellChatDB v2; Histamine signalling; non-protein signaling; PMID 35378699, 10444208
28. Histamine (made or released through HDC): listed by CellPhoneDB v5; Signaling by Histamine; ligand-receptor
29. Hypoxanthine: listed by MetaLinksDB; metabolite binding; score 366
30. KISS1 (Metastasis-suppressor KiSS-1): listed by NicheNet v1; predicted
31. KNG1 (Kininogen-1): listed by NicheNet v1; predicted
32. Maprotiline: listed by MetaLinksDB; metabolite binding; score 974; metabolite inhibition
33. NMB (Neuromedin-B): listed by NicheNet v1; predicted
34. NMS (Neuromedin-S): listed by NicheNet v1; predicted
35. NMU (Neuromedin-U): listed by NicheNet v1; predicted
36. NPFF (Pro-FMRFamide-related neuropeptide FF): listed by NicheNet v1; predicted
37. NPS (Neuropeptide S): listed by NicheNet v1; predicted
38. NTS (Neurotensin/neuromedin N): listed by NicheNet v1; predicted
39. Nortriptyline: listed by MetaLinksDB; metabolite binding; score 988; metabolite inhibition
40. OXT (Oxytocin-neurophysin 1 proprotein): listed by NicheNet v1; predicted
41. Orphenadrine: listed by MetaLinksDB; metabolite binding; score 926; metabolite inhibition
42. PMCH (Pro-MCH): listed by NicheNet v1; predicted
43. PROK1 (Prokineticin-1): listed by NicheNet v1; predicted
44. PROK2 (Prokineticin-2): listed by NicheNet v1; predicted
45. QRFP (Orexigenic neuropeptide QRFP): listed by NicheNet v1; predicted
46. SAA1 (Serum amyloid A-1 protein): listed by NicheNet v1; predicted
47. TAC1 (Protachykinin-1): listed by NicheNet v1; predicted
48. TAC3 (Tachykinin-3): listed by NicheNet v1; predicted
49. TRH (Pro-thyrotropin-releasing hormone): listed by NicheNet v1; predicted
50. Trazodone: listed by MetaLinksDB; metabolite binding; score 918; metabolite inhibition
51. UTS2 (Urotensin-2): listed by NicheNet v1; predicted
52. UTS2B (Urotensin-2B): listed by NicheNet v1; predicted
53. XCL1 (Lymphotactin): listed by NicheNet v1; predicted
54. XCL2 (Cytokine SCM-1 beta): listed by NicheNet v1; predicted

Receptor: HRH1
Protein name: Histamine H1 receptor